One subsystem of Published model iSS724, a genome-scale metabolic model of an organism that the file does not name: 2 reactions.
The model file names no subsystems; reactions are grouped by the subsystem or pathway that their identifiers have in BiGG, VMH, KEGG or MetaCyc, so a group may be only a fragment of its pathway.

reaction | equation | compartment | EC | gene rule | PMID
Glyceraldehyde-3-phosphate dehydrogenase | NAD + PI + T3P1 <=> 13PDG + NADH | cytoplasm | 1.2.1.12, 1.2.1.59 | - | -
Triose-phosphate isomerase | T3P1 <=> T3P2 | cytoplasm | 5.3.1.1 | - | -

Subsystem: Glycolysis / Gluconeogenesis